Curated chemical-gene interactions, Comparative Toxicogenomics Database
Organism: Homo sapiens

The compound results in increased expression of protein:
- AR, CYP3A4 (PMID 19490052)

Interactions in context:
- ABCB1 protein affects the susceptibility to the compound (PMID 18408562)
- ABCB1 protein results in decreased susceptibility to the compound (PMID 15581025)
- ABCC2 protein results in decreased susceptibility to the compound (PMID 15581025)
- ABCC5 protein results in decreased susceptibility to the compound (PMID 15581025)
- ABCG2 protein results in decreased susceptibility to the compound (PMID 15581025)

Effects on cell and tissue processes:
- the compound affects lipid metabolic process (PMID 25745819)
- the compound affects xenobiotic metabolic process (PMID 25745819)
- [the compound affects xenobiotic metabolic process] which affects the metabolism of and affects the abundance of Bupropion (PMID 25745819)
- [the compound affects xenobiotic metabolic process] which affects the metabolism of and affects the abundance of Lurasidone Hydrochloride (PMID 25745819)
- [the compound affects xenobiotic metabolic process] which affects the metabolism of and affects the abundance of Quetiapine Fumarate (PMID 25745819)
- [the compound affects xenobiotic metabolic process] which affects the metabolism of Androgens (PMID 25745819)
- [the compound affects xenobiotic metabolic process] which affects the metabolism of Estrogens (PMID 25745819)
- [the compound affects xenobiotic metabolic process] which affects the metabolism of Folic Acid (PMID 25745819)
- [the compound affects xenobiotic metabolic process] which affects the metabolism of Thyroid Hormones (PMID 25745819)
- [the compound affects xenobiotic metabolic process] which affects the metabolism of Vitamin D (PMID 25745819)

Compound: Anticonvulsants (MeSH D000927)
